ARPP19: pathway-derived functional interactions
Reactome functional interaction network. Organism: Homo sapiens.

ARPP19 is acted on by [catalysis] MASTL.
ARPP19 is functionally linked, without direction, to [same complex, shared input] PPP2R2D.